Relations of Homo sapiens PLPP1 in NCI Pathway Interaction Database, through Pathway Commons
The pairs below are inferred automatically from reactions and complexes. Any citations are for those, not for the pair itself.

PLPP1 changes the state of MTOR [PMID 10843732, 14653992, 19097998, 19474313].